# U3 small nucleolar RNA-associated protein 21
KEGG ortholog K14554
Symbol: UTP21, WDR36

Pathways:
* Ribosome biogenesis in eukaryotes (map03008)

Diseases:
* Primary open angle glaucoma (H00612)

Functional classification:
* KEGG Orthology (KO) > Brite Hierarchies > Protein families: genetic information processing > Ribosome biogenesis
* Ribosome biogenesis > Eukaryotic type > 90S particles > U3 small nucleolar RNA-associated proteins

Genes in model organisms:
* Homo sapiens (human): WDR36
* Mus musculus (house mouse): Wdr36
* Drosophila melanogaster (fruit fly): CG9799
* Caenorhabditis elegans (nematode): Y45F10D.7
* Saccharomyces cerevisiae (budding yeast): UTP21
* Arabidopsis thaliana (thale cress): AT4G04940
* Rattus norvegicus (rat): Wdr36
* Danio rerio (zebrafish): wdr36
* Schizosaccharomyces pombe (fission yeast): utp21
* Oryza sativa japonica (Japanese rice): 9270402

References:
* Bernstein KA et al. The small-subunit processome is a ribosome assembly intermediate. Eukaryot Cell 3:1619-26 (2004) doi:10.1128/EC.3.6.1619-1626.2004
